# YodB/CatR regulon

Organism: Bacillus halodurans C-125
Source: RegPrecise 3
Regulator type: Transcription factor
Regulation mode: repressor
Size: 5 genes in 3 operons
Method: comparative genomics reconstruction; positions are relative to the first gene's start codon

Regulated operons:
- catD-catE. Site: ACTTACACAAAGTAATT at -52 (score 4.7). Genes: catD (BH3304): Catechol-2,3-dioxygenase membrane subunit; catE (BH3305): Catechol-2,3-dioxygenase subunit.
- yodC. Site: ACTTTACTTTTGTAAGT at -63 (score 4.4). Genes: yodC (BH2236): Putative NAD(P)H nitroreductase.
- BH3304-BH3305. Sites: ACTTACTTACACAAAGT at -56 (score 4.2); ACTTACACAAAGTAATT at -52 (score 4.7). Genes: BH3304: Putative membrane protein; BH3305: Glyoxalase family protein.

Biological process: Oxidative stress response
Effector: Diamide; Quinone
Regulator family: HxlR
Regulator locus tag: BH3303, BH0508
Regulog: YodB/CatR - Bacillales
